Relations of Homo sapiens OR56A1 in Comparative Toxicogenomics Database, through Pathway Commons
Pathway Commons computed the links between genes from records about chemicals. Many just mean that two genes share a chemical or a treatment in the cited papers.

OR56A1 is affected by CGP 52608 [PMID 28238834]; Resveratrol [PMID 23557933]; aflatoxin B1 [PMID 27153756]; cadmium atom [PMID 35301059]; rotenone [PMID 29955902].
OR56A1 is in a complex with RORA.